ModelSEED biochemistry: EC 3.1.3 (part 3 of 5)

490 reactions.

H2O + Trehalose 6-phosphate <=> Phosphate + TRHL
  Trehalose-6-phosphate phosphohydrolase, rxn02004; EC 3.1.3.12; dG'0 -3.3 +/- 1.5 kcal/mol (dGPredictor); KEGG R02778, R06228; MetaCyc TREHALOSEPHOSPHA-RXN; BiGG TPS2, TRE6PP; Rhea 23420, 23421, 23422, 23423; also called Trehalose 6-phosphate phosphatase; alpha,alpha-trehalose-6-phosphate phosphohydrolase; trehalose 6-phosphatase; trehalose 6-phosphate phosphatase
H2O + 6-O-mycolyl-trehalose-6-phosphate => Phosphate + CPD1G-1344
  6-O-mycolyl-trehalose-6-phosphatase, rxn26560; EC 3.1.3.12; dG'0 -3.3 +/- 1.5 kcal/mol (dGPredictor); MetaCyc RXN1G-1435
H2O + 6-O-cis-methoxy-mycolyl-trehalose-6-phosphate => Phosphate + trehalose-cis-methoxy-mono-mycolate
  6-O-cis-methoxy-mycolyl-trehalose-6-phosphatase, rxn26561; EC 3.1.3.12; dG'0 -3.3 +/- 1.5 kcal/mol (dGPredictor); MetaCyc RXN1G-1436
H2O + 6-O-trans-methoxy-mycolyl-trehalose-6-phosphate => Phosphate + trehalose-trans-methoxy-mono-mycolate
  6-O-trans-methoxy-mycolyl-trehalose-6-phosphatase, rxn26562; EC 3.1.3.12; dG'0 -3.3 +/- 1.5 kcal/mol (dGPredictor); MetaCyc RXN1G-1437
H2O + 6-O-cis-keto-mycolyl-trehalose-6-phosphate => Phosphate + trehalose-cis-keto-mono-mycolate
  6-O-cis-keto-mycolyl-trehalose-6-phosphatase, rxn26563; EC 3.1.3.12; dG'0 -3.3 +/- 1.5 kcal/mol (dGPredictor); MetaCyc RXN1G-1438
H2O + 6-O-trans-keto-mycolyl-trehalose-6-phosphate => Phosphate + trehalose-trans-keto-mono-mycolate
  6-O-trans-keto-mycolyl-trehalose-6-phosphatase, rxn26564; EC 3.1.3.12; dG'0 -3.3 +/- 1.5 kcal/mol (dGPredictor); MetaCyc RXN1G-1439
H2O + Trehalose 6-phosphate <=> Phosphate + TRHL
  trehalose-6-phosphate phosphohydrolase, rxn29924; EC 3.1.3.12; dG'0 -3.3 +/- 1.5 kcal/mol (dGPredictor); KEGG R02778, R06228; MetaCyc TREHALOSEPHOSPHA-RXN; BiGG TPS2, TRE6PP; Rhea 23420, 23421, 23422, 23423; also called Trehalose 6-phosphate phosphatase; alpha,alpha-trehalose-6-phosphate phosphohydrolase; trehalose 6-phosphatase; trehalose 6-phosphate phosphatase; obsolete duplicate of rxn02004, rxn31095, rxn38812
H2O + Trehalose 6-phosphate <=> Phosphate + TRHL
  TREHALOSEPHOSPHA-RXN, rxn31095; EC 3.1.3.12; dG'0 -3.3 +/- 1.5 kcal/mol (dGPredictor); KEGG R02778, R06228; MetaCyc TREHALOSEPHOSPHA-RXN; BiGG TPS2, TRE6PP; Rhea 23420, 23421, 23422, 23423; also called Trehalose 6-phosphate phosphatase; Trehalose-6-phosphate phosphohydrolase; alpha,alpha-trehalose-6-phosphate phosphohydrolase; trehalose 6-phosphatase; obsolete duplicate of rxn02004, rxn29924, rxn38812
H2O + 6-O-mycolyl-trehalose-6-phosphate => Phosphate + CPD1G-1344
  6-O-mycolyl-trehalose-6-phosphatase, rxn38560; EC 3.1.3.12; dG'0 -3.3 +/- 1.5 kcal/mol (dGPredictor); MetaCyc RXN1G-1435; obsolete duplicate of rxn26560
H2O + 6-O-cis-methoxy-mycolyl-trehalose-6-phosphate => Phosphate + trehalose-cis-methoxy-mono-mycolate
  6-O-cis-methoxy-mycolyl-trehalose-6-phosphatase, rxn38561; EC 3.1.3.12; dG'0 -3.3 +/- 1.5 kcal/mol (dGPredictor); MetaCyc RXN1G-1436; obsolete duplicate of rxn26561
H2O + 6-O-trans-methoxy-mycolyl-trehalose-6-phosphate => Phosphate + trehalose-trans-methoxy-mono-mycolate
  6-O-trans-methoxy-mycolyl-trehalose-6-phosphatase, rxn38562; EC 3.1.3.12; dG'0 -3.3 +/- 1.5 kcal/mol (dGPredictor); MetaCyc RXN1G-1437; obsolete duplicate of rxn26562
H2O + 6-O-cis-keto-mycolyl-trehalose-6-phosphate => Phosphate + trehalose-cis-keto-mono-mycolate
  6-O-cis-keto-mycolyl-trehalose-6-phosphatase, rxn38563; EC 3.1.3.12; dG'0 -3.3 +/- 1.5 kcal/mol (dGPredictor); MetaCyc RXN1G-1438; obsolete duplicate of rxn26563
H2O + 6-O-trans-keto-mycolyl-trehalose-6-phosphate => Phosphate + trehalose-trans-keto-mono-mycolate
  6-O-trans-keto-mycolyl-trehalose-6-phosphatase, rxn38564; EC 3.1.3.12; dG'0 -3.3 +/- 1.5 kcal/mol (dGPredictor); MetaCyc RXN1G-1439; obsolete duplicate of rxn26564
H2O + Trehalose 6-phosphate <=> Phosphate + TRHL
  TREHALOSEPHOSPHA-RXN.e, rxn38812; EC 3.1.3.12; dG'0 -3.3 +/- 1.5 kcal/mol (dGPredictor); KEGG R02778, R06228; MetaCyc TREHALOSEPHOSPHA-RXN; BiGG TPS2, TRE6PP; Rhea 23420, 23421, 23422, 23423; also called Trehalose 6-phosphate phosphatase; Trehalose-6-phosphate phosphohydrolase; alpha,alpha-trehalose-6-phosphate phosphohydrolase; trehalose 6-phosphatase; obsolete duplicate of rxn02004, rxn29924, rxn31095
H2O + DPG <=> Phosphate + 3-Phosphoglycerate
  2,3-bisphospho-D-glycerate 2-phosphohydrolase, rxn01104; EC 3.1.3.13; dG'0 -4.5 +/- 1.5 kcal/mol (dGPredictor); KEGG R01516; MetaCyc BISPHOSPHOGLYCERATE-PHOSPHATASE-RXN; BiGG DPGase; Rhea 21904, 21905, 21906, 21907; also called 2,3-bisphosphoglycerate phosphatase; 2,3-diphosphoglycerate phosphatase; 2,3-diphosphoglyceric acid phosphatase; 3-Phospho-D-glycerate 1,2-phosphomutase
H2O + S-Methyl-3-phospho-1-thio-D-glycerate => Phosphate + S-Methyl-1-thio-D-glycerate
  S-Methyl-3-phospho-1-thio-D-glycerate phosphohydrolase, rxn03002; EC 3.1.3.14; dG'0 -3.5 +/- 1.5 kcal/mol (dGPredictor); KEGG R04317; MetaCyc 3.1.3.14-RXN; Rhea 16081, 16082, 16083, 16084; also called methylphosphothioglycerate phosphatase; methylthiophosphoglycerate phosphatase
H2O + H+ + L-histidinol-phosphate => Phosphate + L-Histidinol
  L-Histidinol-phosphate phosphohydrolase, rxn02160; EC 3.1.3.15; KEGG R03013; MetaCyc HISTIDPHOS-RXN; BiGG HIS2, HISTP; Rhea 14465, 14466, 14467, 14468; also called HPpase; L-histidinol phosphate phosphatase; histidinol phosphatase; histidinol phosphate phosphatase; not balanced as written (MI:+:1/-:-1/H:-1|CI:-1)
H2O + H+ + L-histidinol-phosphate => Phosphate + L-Histidinol
  L-histidinol phosphate phosphatase, rxn27927; EC 3.1.3.15; KEGG R03013; MetaCyc HISTIDPHOS-RXN; BiGG HIS2, HISTP; Rhea 14465, 14466, 14467, 14468; also called HPpase; L-Histidinol-phosphate phosphohydrolase; L-histidinol-phosphate phosphohydrolase; histidinol phosphatase; not balanced as written (MI:+:1/-:-1/H:-1|CI:-1); obsolete duplicate of rxn02160, rxn30698
H2O + H+ + L-histidinol-phosphate => Phosphate + L-Histidinol
  HISTIDPHOS-RXN, rxn30698; EC 3.1.3.15; KEGG R03013; MetaCyc HISTIDPHOS-RXN; BiGG HIS2, HISTP; Rhea 14465, 14466, 14467, 14468; also called HPpase; L-Histidinol-phosphate phosphohydrolase; L-histidinol phosphate phosphatase; L-histidinol-phosphate phosphohydrolase; not balanced as written (MI:+:1/-:-1/H:-1|CI:-1); obsolete duplicate of rxn02160, rxn27927
H2O + Histidonol Phosphate <=> Phosphate + L-Histidinol
  Histidinol Phosphatase, rxn34000; EC 3.1.3.15; not balanced as written (CPDFORMERROR)
H2O + Phosphoprotein <=> Phosphate + Protein
  Phosphoprotein phosphohydrolase, rxn05782; EC 3.1.3.16; KEGG R00164; not balanced as written (CPDFORMERROR)
H2O + General-Phos-Protein-Substrates <=> Phosphate + General-Protein-Substrates
  phosphatase III, rxn17849; EC 3.1.3.16; MetaCyc 3.1.3.16-RXN; also called 3-hydroxy 3-methylglutaryl coenzymeA reductase phosphatase; Aspergillus awamori acid protein phosphatase; BCKDH phosphatase; HMG-CoA reductase phosphatase; not balanced as written (MI:C:4/H:3/N:2/O:2/R:3)
H2O + General-Phos-Protein-Substrates <=> Phosphate + General-Protein-Substrates
  3.1.3.16-RXN.d, rxn27552; EC 3.1.3.16; MetaCyc 3.1.3.16-RXN; also called 3-hydroxy 3-methylglutaryl coenzymeA reductase phosphatase; Aspergillus awamori acid protein phosphatase; BCKDH phosphatase; HMG-CoA reductase phosphatase; not balanced as written (MI:C:4/H:3/N:2/O:2/R:3); obsolete duplicate of rxn17849, rxn37969
H2O + General-Phos-Protein-Substrates <=> Phosphate + General-Protein-Substrates
  3.1.3.16-RXN.n, rxn37969; EC 3.1.3.16; MetaCyc 3.1.3.16-RXN; also called 3-hydroxy 3-methylglutaryl coenzymeA reductase phosphatase; Aspergillus awamori acid protein phosphatase; BCKDH phosphatase; HMG-CoA reductase phosphatase; not balanced as written (MI:C:4/H:3/N:2/O:2/R:3); obsolete duplicate of rxn17849, rxn27552
H2O + Protein-Ser-or-Thr-phosphate <=> Phosphate + Protein-L-serine-or-L-threonine
  unnamed reaction, rxn48155; EC 3.1.3.16; MetaCyc 3.1.3.16-RXN
4 H2O + Phosphorylase a <=> 4 Phosphate + 2 Phosphorylase b
  [Phosphorylase a] phosphohydrolase, rxn05770; EC 3.1.3.17; KEGG R00077; also called [glycogen phosphorylase] phosphohydrolase; not balanced as written (CPDFORMERROR)
4 H2O + Phosphorylase-a <=> 4 Phosphate + Phosphorylase-b
  type 1 protein phosphatase, rxn20593; EC 3.1.3.17; MetaCyc PHOSPHORYLASE-PHOSPHATASE-RXN; also called PR-enzyme; [phosphorylase a] phosphohydrolase; [phosphorylase] phosphatase; glycogen phosphorylase phosphatase; not balanced as written (CPDFORMERROR)
H2O + 2-Phosphoglycolate => Phosphate + Glycolate
  2-Phosphoglycolate phosphohydrolase, rxn00980; EC 3.1.3.18; dG'0 -7.2 +/- 0.6 kcal/mol (eQuilibrator); KEGG R01334; MetaCyc GPH-RXN; BiGG PGLYCP; Rhea 14369, 14370, 14371, 14372; also called 2-phosphoglycolate phosphatase; P-glycolate phosphatase; Phosphoglycolate phosphatase; phosphoglycolate hydrolase
H2O + 2-Phosphoglycolate => Phosphate + Glycolate
  phosphoglycolate hydrolase, rxn19871; EC 3.1.3.18; dG'0 -7.2 +/- 0.6 kcal/mol (eQuilibrator); KEGG R01334; MetaCyc GPH-RXN; BiGG PGLYCP; Rhea 14369, 14370, 14371, 14372; also called 2-Phosphoglycolate phosphohydrolase; 2-phosphoglycolate phosphatase; 2-phosphoglycolate phosphohydrolase; P-glycolate phosphatase; obsolete duplicate of rxn00980, rxn30689, rxn34260, rxn35247
H2O + 2-Phosphoglycolate => Phosphate + Glycolate
  GPH-RXN, rxn30689; EC 3.1.3.18; dG'0 -7.2 +/- 0.6 kcal/mol (eQuilibrator); KEGG R01334; MetaCyc GPH-RXN; BiGG PGLYCP; Rhea 14369, 14370, 14371, 14372; also called 2-Phosphoglycolate phosphohydrolase; 2-phosphoglycolate phosphatase; 2-phosphoglycolate phosphohydrolase; P-glycolate phosphatase; obsolete duplicate of rxn00980, rxn19871, rxn34260, rxn35247
H2O + 2-Phosphoglycolate => Phosphate + Glycolate
  Phosphoglycolate phosphatase, rxn34260; EC 3.1.3.18; dG'0 -7.2 +/- 0.6 kcal/mol (eQuilibrator); KEGG R01334; MetaCyc GPH-RXN; BiGG PGLYCP; Rhea 14369, 14370, 14371, 14372; also called 2-Phosphoglycolate phosphohydrolase; 2-phosphoglycolate phosphatase; 2-phosphoglycolate phosphohydrolase; P-glycolate phosphatase; obsolete duplicate of rxn00980, rxn19871, rxn30689, rxn35247
H2O + 2-Phosphoglycolate => Phosphate + Glycolate
  Phosphoglycolate phosphatase, glyoxysomal, rxn35247; EC 3.1.3.18; dG'0 -7.2 +/- 0.6 kcal/mol (eQuilibrator); KEGG R01334; MetaCyc GPH-RXN; BiGG PGLYCP; Rhea 14369, 14370, 14371, 14372; also called 2-Phosphoglycolate phosphohydrolase; 2-phosphoglycolate phosphatase; 2-phosphoglycolate phosphohydrolase; P-glycolate phosphatase; obsolete duplicate of rxn00980, rxn19871, rxn30689, rxn34260
H2O + Glycerol 2-phosphate => Phosphate + Glycerol
  Glycerol-2-phosphate phosphohydrolase, rxn00766; EC 3.1.3.19; dG'0 -5.7 +/- 0.6 kcal/mol (eQuilibrator); KEGG R01043; MetaCyc GLYCEROL-2-PHOSPHATASE-RXN; BiGG G2PPpp; Rhea 13105, 13106, 13107, 13108; also called 2-glycerophosphatase; beta-glycerophosphatase; beta-glycerophosphate phosphatase; glycerol 2-phosphate phosphatase
H2O + Glycerol 2-phosphate => Phosphate + Glycerol
  glycerol 2-phosphate phosphatase (periplasmic), rxn29963; EC 3.1.3.19; dG'0 -5.7 +/- 0.6 kcal/mol (eQuilibrator); KEGG R01043; MetaCyc GLYCEROL-2-PHOSPHATASE-RXN; BiGG G2PPpp; Rhea 13105, 13106, 13107, 13108; also called 2-glycerophosphatase; Glycerol-2-phosphate phosphohydrolase; beta-glycerophosphatase; beta-glycerophosphate phosphatase; obsolete duplicate of rxn00766
H2O + 2-Phospho-D-glycerate => Phosphate + Glycerate
  D-Glycerate-2-phosphate phosphohydrolase, rxn01282; EC 3.1.3.20; dG'0 -4.6 +/- 0.2 kcal/mol (eQuilibrator); KEGG R01748; MetaCyc PHOSPHOGLYCERATE-PHOSPHATASE-RXN; Rhea 21156, 21157, 21158, 21159; also called D-2-phosphoglycerate phosphatase; glycerophosphate phosphatase; phosphoglycerate phosphatase
H2O + Glycerol-3-phosphate => Phosphate + Glycerol
  sn-glycerol-3-phosphate phosphohydrolase, rxn00610; EC 3.1.3.21; dG'0 -3.2 +/- 0.5 kcal/mol (eQuilibrator); KEGG R00841; MetaCyc RXN-14965; BiGG G3PT, HOR2, RHR2; Rhea 66372, 66373, 66374, 66375; also called (DL)-glycerol-3-phosphatase 2; Glycerol-3-phosphate phosphohydrolase; glycerol-3-phosphatase
H2O + DL-Glyceryl 1-phosphate => Phosphate + Glycerol
  sn-glycerol-1-phosphate phosphohydrolase, rxn14260; EC 3.1.3.21; dG'0 -4.7 +/- 0.6 kcal/mol (eQuilibrator); KEGG R07298, R08658; MetaCyc RXN-14964; Rhea 46084, 46085, 46086, 46087; also called glycerol-1-phosphate phosphohydrolase
H2O + Glycerol-1-phosphate => Phosphate + Glycerol
  alpha-glycerophosphatase, rxn19850; EC 3.1.3.21; dG'0 -4.7 +/- 0.6 kcal/mol (eQuilibrator); MetaCyc GLYCEROL-1-PHOSPHATASE-RXN; Rhea 11476, 11477, 11478, 11479; also called alpha-glycerol phosphatase; glycerol 3-phosphatase; glycerol 3-phosphate phosphohydrolase; glycerol-1-phosphatase
H2O + D-mannitol, 1-(dihydrogenphosphate) => Phosphate + D-Mannitol
  D-Mannitol-1-phosphate phosphohydrolase, rxn01560; EC 3.1.3.22; dG'0 -3.5 +/- 1.5 kcal/mol (dGPredictor); KEGG R02167; MetaCyc MANNITOL-1-PHOSPHATASE-RXN; Rhea 19537, 19538, 19539, 19540; also called Mannitol-1-phosphatase; mannitol-1-phosphatase; mannitol-1-phosphate phosphatase
H2O + D-mannitol, 1-(dihydrogenphosphate) => Phosphate + D-Mannitol
  mannitol-1-phosphate phosphatase, rxn20172; EC 3.1.3.22; dG'0 -3.5 +/- 1.5 kcal/mol (dGPredictor); KEGG R02167; MetaCyc MANNITOL-1-PHOSPHATASE-RXN; Rhea 19537, 19538, 19539, 19540; also called D-Mannitol-1-phosphate phosphohydrolase; D-mannitol-1-phosphate phosphohydrolase; Mannitol-1-phosphatase; mannitol-1-phosphatase; obsolete duplicate of rxn01560, rxn32198, rxn32222
H2O + D-mannitol, 1-(dihydrogenphosphate) => Phosphate + D-Mannitol
  Mannitol-1-phosphatase, rxn32198; EC 3.1.3.22; dG'0 -3.5 +/- 1.5 kcal/mol (dGPredictor); KEGG R02167; MetaCyc MANNITOL-1-PHOSPHATASE-RXN; Rhea 19537, 19538, 19539, 19540; also called D-Mannitol-1-phosphate phosphohydrolase; D-mannitol-1-phosphate phosphohydrolase; mannitol-1-phosphate phosphatase; obsolete duplicate of rxn01560, rxn20172, rxn32222
H2O + D-mannitol, 1-(dihydrogenphosphate) => Phosphate + D-Mannitol
  Mannitol-1-phosphatase, rxn32222; EC 3.1.3.22; dG'0 -3.5 +/- 1.5 kcal/mol (dGPredictor); KEGG R02167; MetaCyc MANNITOL-1-PHOSPHATASE-RXN; Rhea 19537, 19538, 19539, 19540; also called D-Mannitol-1-phosphate phosphohydrolase; D-mannitol-1-phosphate phosphohydrolase; mannitol-1-phosphate phosphatase; obsolete duplicate of rxn01560, rxn20172, rxn32198
H2O + Sugar phosphate <=> Phosphate + Sugar
  Sugar-phosphate phosphohydrolase, rxn05897; EC 3.1.3.23; KEGG R00804; not balanced as written (CPDFORMERROR)
H2O + Sugar-Phosphate <=> Phosphate + Sugar
  sugar-phosphatase, rxn27258; EC 3.1.3.23; MetaCyc SUGAR-PHOSPHATASE-RXN; also called sugar-phosphate phosphohydrolase; not balanced as written (CPDFORMERROR)
H2O + 6-Phosphosucrose => Phosphate + Sucrose
  sucrose-6F-phosphate phosphohydrolase, rxn00578; EC 3.1.3.24; dG'0 -3.3 +/- 1.5 kcal/mol (dGPredictor); KEGG R00805, R06211; MetaCyc SUCROSE-PHOSPHATASE-RXN; Rhea 19289, 19290, 19291, 19292; also called SPP; Sucrose-6-phosphate phosphohydrolase; Sucrose-phosphatase; sucrose 6-phosphate hydrolase
H2O + 6-Phosphosucrose => Phosphate + Sucrose
  SUCROSE-PHOSPHATASE-RXN, rxn31083; EC 3.1.3.24; dG'0 -3.3 +/- 1.5 kcal/mol (dGPredictor); KEGG R00805, R06211; MetaCyc SUCROSE-PHOSPHATASE-RXN; Rhea 19289, 19290, 19291, 19292; also called SPP; Sucrose-6-phosphate phosphohydrolase; Sucrose-phosphatase; sucrose 6-phosphate hydrolase; obsolete duplicate of rxn00578, rxn31919
H2O + 6-Phosphosucrose => Phosphate + Sucrose
  Sucrose-phosphatase, rxn31919; EC 3.1.3.24; dG'0 -3.3 +/- 1.5 kcal/mol (dGPredictor); KEGG R00805, R06211; MetaCyc SUCROSE-PHOSPHATASE-RXN; Rhea 19289, 19290, 19291, 19292; also called SPP; Sucrose-6-phosphate phosphohydrolase; sucrose 6-phosphate hydrolase; sucrose-6-phosphatase (incorrect); obsolete duplicate of rxn00578, rxn31083
H2O + Inositol 1-phosphate => Phosphate + L-Inositol
  1D-myo-Inositol 1-phosphate phosphohydrolase, rxn00881; EC 3.1.3.25; dG'0 -5.0 +/- 0.4 kcal/mol (eQuilibrator); KEGG R01185; MetaCyc RXN-10949, RXN0-5408; BiGG MI1PP; Rhea 27670, 27671, 27672, 27673; also called Myo-inositol-1(or 4)-monophosphatase; Myo-inositol-1-phosphatase; RXN-7252; myo-Inositol 1-phosphate phosphahydrolase
H2O + Inositol 4-phosphate => Phosphate + L-Inositol
  1D-myo-Inositol 4-phosphate phosphohydrolase, rxn00882; EC 3.1.3.25; dG'0 -5.0 +/- 0.4 kcal/mol (eQuilibrator); KEGG R01186; MetaCyc RXN-10949, RXN-10952; BiGG MI4PP; Rhea 30735, 30736, 30737, 30738; also called myo-Inositol 4-phosphate phosphahydrolase; myo-inositol 4-phosphatase
H2O + Inositol 3-phosphate => Phosphate + L-Inositol
  1D-myo-Inositol 3-phosphate phosphohydrolase, rxn00883; EC 3.1.3.25; dG'0 -5.0 +/- 0.4 kcal/mol (eQuilibrator); KEGG R01187; MetaCyc MYO-INOSITOL-1OR-4-MONOPHOSPHATASE-RXN, RXN-10949; BiGG INM1, MI3PP, YDR287W; Rhea 30739, 30740, 30741, 30742; also called 1D-myo-Inositol 3-phosphate phosphahydrolase; Inositol monophosphatase 1; Myo-inositol-1(or 4)-monophosphatase; Myo-inositol-1-phosphatase
H2O + myo-Inositol phosphate <=> Phosphate + L-Inositol
  myo-inositol-phosphate phosphohydrolase, rxn07243; EC 3.1.3.25; KEGG R07343; not balanced as written (CPDFORMERROR)
H2O + Myo-inositol-monophosphates <=> Phosphate + L-Inositol
  myo-inositol-1(or 4)-phosphate phosphohydrolase, rxn21252; EC 3.1.3.25; MetaCyc RXN-10949; also called L-myo-inositol-1-phosphate phosphatase; inositol 1-phosphatase; inositol monophosphate phosphatase; inositol phosphatase; not balanced as written (CPDFORMERROR)
H2O + L-myo-Inositol 5-phosphate => Phosphate + L-Inositol
  RXN-10953.c, rxn21253; EC 3.1.3.25; dG'0 -5.0 +/- 0.4 kcal/mol (eQuilibrator); MetaCyc RXN-10949, RXN-10953; Rhea 44156, 44157, 44158, 44159
H2O + 1D-myo-inositol (6)-monophosphate => Phosphate + L-Inositol
  RXN-10954.c, rxn21254; EC 3.1.3.25; dG'0 -5.0 +/- 0.4 kcal/mol (eQuilibrator); MetaCyc RXN-10949, RXN-10954; Rhea 44160, 44161, 44162, 44163
H2O + 1D-myo-inositol (2) monophosphate => Phosphate + L-Inositol
  RXN-7253.c, rxn21255; EC 3.1.3.25; dG'0 -5.0 +/- 0.4 kcal/mol (eQuilibrator); MetaCyc RXN-10949, RXN-7253; Rhea 44152, 44153, 44154, 44155
H2O + Inositol 3-phosphate => Phosphate + L-Inositol
  Myo-inositol-1(or 4)-monophosphatase, rxn28001; EC 3.1.3.25; dG'0 -5.0 +/- 0.4 kcal/mol (eQuilibrator); KEGG R01187; MetaCyc MYO-INOSITOL-1OR-4-MONOPHOSPHATASE-RXN, RXN-10949; BiGG INM1, MI3PP, YDR287W; Rhea 30739, 30740, 30741, 30742; also called 1D-myo-Inositol 3-phosphate phosphahydrolase; 1D-myo-Inositol 3-phosphate phosphohydrolase; Inositol monophosphatase 1; Myo-inositol-1-phosphatase; obsolete duplicate of rxn00883
H2O + Myo-inositol-monophosphates <=> Phosphate + L-Inositol
  RXN-10949.d, rxn28165; EC 3.1.3.25; MetaCyc RXN-10949; also called L-myo-inositol-1-phosphate phosphatase; inositol 1-phosphatase; inositol monophosphate phosphatase; inositol phosphatase; not balanced as written (CPDFORMERROR); obsolete duplicate of rxn21252
H2O + L-myo-Inositol 5-phosphate => Phosphate + L-Inositol
  RXN-10953.d, rxn28166; EC 3.1.3.25; dG'0 -5.0 +/- 0.4 kcal/mol (eQuilibrator); MetaCyc RXN-10949, RXN-10953; Rhea 44156, 44157, 44158, 44159; obsolete duplicate of rxn21253
H2O + 1D-myo-inositol (6)-monophosphate => Phosphate + L-Inositol
  RXN-10949.d.araexp.CPD-6702, rxn28167; EC 3.1.3.25; dG'0 -5.0 +/- 0.4 kcal/mol (eQuilibrator); MetaCyc RXN-10949, RXN-10954; Rhea 44160, 44161, 44162, 44163; obsolete duplicate of rxn21254
H2O + Inositol 1-phosphate => Phosphate + L-Inositol
  Myo-inositol-1(or 4)-monophosphatase, rxn28168; EC 3.1.3.25; dG'0 -5.0 +/- 0.4 kcal/mol (eQuilibrator); KEGG R01185; MetaCyc RXN-10949, RXN0-5408; BiGG MI1PP; Rhea 27670, 27671, 27672, 27673; also called 1D-myo-Inositol 1-phosphate phosphohydrolase; Myo-inositol-1-phosphatase; RXN-7252; myo-Inositol 1-phosphate phosphahydrolase; obsolete duplicate of rxn00881, rxn30897
H2O + Inositol 4-phosphate => Phosphate + L-Inositol
  RXN-10952.d, rxn28169; EC 3.1.3.25; dG'0 -5.0 +/- 0.4 kcal/mol (eQuilibrator); KEGG R01186; MetaCyc RXN-10949, RXN-10952; BiGG MI4PP; Rhea 30735, 30736, 30737, 30738; also called 1D-myo-Inositol 4-phosphate phosphohydrolase; myo-Inositol 4-phosphate phosphahydrolase; myo-inositol 4-phosphatase; obsolete duplicate of rxn00882
H2O + Inositol 1-phosphate => Phosphate + L-Inositol
  RXN-7252, rxn30897; EC 3.1.3.25; dG'0 -5.0 +/- 0.4 kcal/mol (eQuilibrator); KEGG R01185; MetaCyc RXN-10949, RXN0-5408; BiGG MI1PP; Rhea 27670, 27671, 27672, 27673; also called 1D-myo-Inositol 1-phosphate phosphohydrolase; Myo-inositol-1(or 4)-monophosphatase; Myo-inositol-1-phosphatase; myo-Inositol 1-phosphate phosphahydrolase; obsolete duplicate of rxn00881, rxn28168
H2O + 1D-myo-inositol (2) monophosphate => Phosphate + L-Inositol
  RXN-7253, rxn30898; EC 3.1.3.25; dG'0 -5.0 +/- 0.4 kcal/mol (eQuilibrator); MetaCyc RXN-10949, RXN-7253; Rhea 44152, 44153, 44154, 44155; obsolete duplicate of rxn21255, rxn32088, rxn37700
H2O + 1D-myo-inositol (2) monophosphate => Phosphate + L-Inositol
  RXN-7253, rxn32088; EC 3.1.3.25; dG'0 -5.0 +/- 0.4 kcal/mol (eQuilibrator); MetaCyc RXN-10949, RXN-7253; Rhea 44152, 44153, 44154, 44155; obsolete duplicate of rxn21255, rxn30898, rxn37700
H2O + D-glucose-6-phosphate => Phosphate + L-Inositol
  myo-Inositol Synthesis, rxn33927; EC 3.1.3.25, 5.5.1.4
H2O + 1D-myo-inositol (2) monophosphate => Phosphate + L-Inositol
  RXN-10949.d.araexp.CPD-6746, rxn37700; EC 3.1.3.25; dG'0 -5.0 +/- 0.4 kcal/mol (eQuilibrator); MetaCyc RXN-10949, RXN-7253; Rhea 44152, 44153, 44154, 44155; obsolete duplicate of rxn21255, rxn30898, rxn32088
H2O + Phytate <=> Phosphate + Inositol 1,2,3,5,6-pentakisphosphate
  myo-inositol-hexakisphosphate 4-phosphohydrolase, rxn02418; EC 3.1.3.26, 3.1.3.62; dG'0 2.5 +/- 0.4 kcal/mol (eQuilibrator); KEGG R03372; MetaCyc RXN-10940, RXN-7920; Rhea 68308, 68309, 68310, 68311; also called 6-phytase; Myo-inositol-hexaphosphate 6-phosphohydrolase; Phytase; Phytate 6-phosphatase
H2O + Phytate <=> Phosphate + Inositol 1,2,3,5,6-pentakisphosphate
  Phytase, rxn21239; EC 3.1.3.26, 3.1.3.62; dG'0 2.5 +/- 0.4 kcal/mol (eQuilibrator); KEGG R03372; MetaCyc RXN-10940, RXN-7920; Rhea 68308, 68309, 68310, 68311; also called 6-phytase; Myo-inositol-hexaphosphate 6-phosphohydrolase; Phytate 6-phosphatase; myo-Inositol-hexakisphosphate 6-phosphohydrolase; obsolete duplicate of rxn02418, rxn21240, rxn30591, rxn32084
H2O + Phytate <=> Phosphate + Inositol 1,2,3,5,6-pentakisphosphate
  Phytase, rxn21240; EC 3.1.3.26, 3.1.3.62; dG'0 2.5 +/- 0.4 kcal/mol (eQuilibrator); KEGG R03372; MetaCyc RXN-10940, RXN-7920; Rhea 68308, 68309, 68310, 68311; also called 6-phytase; Myo-inositol-hexaphosphate 6-phosphohydrolase; Phytate 6-phosphatase; myo-Inositol-hexakisphosphate 6-phosphohydrolase; obsolete duplicate of rxn02418, rxn21239, rxn30591, rxn32084
H2O + Phytate <=> Phosphate + 1D-myo-inositol (1,2,3,5,6) pentakisphosphate
  RXN-10942.c, rxn21242; EC 3.1.3.26, 3.1.3.62; dG'0 2.5 +/- 0.4 kcal/mol (eQuilibrator); MetaCyc RXN-10942, RXN-7241, RXN-7920; Rhea 20960, 20961, 20962, 20963; also called myo-inositol-hexakisphosphate 4-phosphohydrolase
H2O + Phytate <=> Phosphate + 1D-myo-inositol (1,2,3,5,6) pentakisphosphate
  RXN-10942.r, rxn21243; EC 3.1.3.26, 3.1.3.62; dG'0 2.5 +/- 0.4 kcal/mol (eQuilibrator); MetaCyc RXN-10942, RXN-7241, RXN-7920; Rhea 20960, 20961, 20962, 20963; also called myo-inositol-hexakisphosphate 4-phosphohydrolase; obsolete duplicate of rxn21242, rxn33653
H2O + Phytate <=> Phosphate + Inositol 1,2,3,5,6-pentakisphosphate
  6-PHYT-RXN, rxn30591; EC 3.1.3.26, 3.1.3.62; dG'0 2.5 +/- 0.4 kcal/mol (eQuilibrator); KEGG R03372; MetaCyc RXN-10940, RXN-7920; Rhea 68308, 68309, 68310, 68311; also called 6-phytase; Myo-inositol-hexaphosphate 6-phosphohydrolase; Phytase; Phytate 6-phosphatase; obsolete duplicate of rxn02418, rxn21239, rxn21240, rxn32084
H2O + Phytate <=> Phosphate + Inositol 1,2,3,5,6-pentakisphosphate
  6-phytase, rxn32084; EC 3.1.3.26, 3.1.3.62; dG'0 2.5 +/- 0.4 kcal/mol (eQuilibrator); KEGG R03372; MetaCyc RXN-10940, RXN-7920; Rhea 68308, 68309, 68310, 68311; also called Myo-inositol-hexaphosphate 6-phosphohydrolase; Phytase; Phytate 6-phosphatase; myo-Inositol-hexakisphosphate 6-phosphohydrolase; obsolete duplicate of rxn02418, rxn21239, rxn21240, rxn30591
H2O + Phytate <=> Phosphate + 1D-myo-inositol (1,2,3,5,6) pentakisphosphate
  myo-inositol-hexakisphosphate 4-phosphohydrolase, rxn33653; EC 3.1.3.26, 3.1.3.62; dG'0 2.5 +/- 0.4 kcal/mol (eQuilibrator); MetaCyc RXN-10942, RXN-7241, RXN-7920; Rhea 20960, 20961, 20962, 20963; obsolete duplicate of rxn21242, rxn21243
H2O + 0.01 Phosphatidylglycerophosphate <=> Phosphate + 0.01 pgly_BS
  PGPPH_BS, rxn05271; EC 3.1.3.27; also called Phosphatidylglycerophosphate phosphohydrolase; not balanced as written (MI:C:37.280/H:71.610/O:12.870/P:1.980/R:-0.020|CI:-2.970)
H2O + Phosphatidylglycerophosphate <=> Phosphate + Phosphatidylglycerol
  Phosphatidylglycerophosphate phosphohydrolase, rxn06080; EC 3.1.3.27; KEGG R02029; BiGG PGPPH; Rhea 33751, 33752, 33753, 33754
H2O + Phosphatidylglycerophosphate didodecanoyl <=> Phosphate + H+ + Phosphatidylglycerol didodecanoyl
  phosphatidylglycerol phosphate phosphatase (periplasm, n-C14:0), rxn09101; EC 3.1.3.27; BiGG PGPP120, PGPP120pp; also called phosphatidylglycerol phosphate phosphatase (n-C14:0)
H2O + Phosphatidylglycerophosphate ditetradecanoyl <=> Phosphate + H+ + Phosphatidylglycerol ditetradecanoyl
  phosphatidylglycerol phosphate phosphatase (periplasm, n-C14:0), rxn09102; EC 3.1.3.27; BiGG PGPP140, PGPP140pp; also called phosphatidylglycerol phosphate phosphatase (n-C14:0)
H2O + Phosphatidylglycerophosphate ditetradec-7-enoyl <=> Phosphate + H+ + Phosphatidylglycerol ditetradec-7-enoyl
  phosphatidylglycerol phosphate phosphatase (periplasm, n-C14:1), rxn09103; EC 3.1.3.27; BiGG PGPP141, PGPP141pp; also called phosphatidylglycerol phosphate phosphatase (n-C14:1)
H2O + Phosphatidylglycerophosphate dihexadecanoyl <=> Phosphate + H+ + Phosphatidylglycerol dihexadecanoyl
  phosphatidylglycerol phosphate phosphatase (periplasm, n-C16:0), rxn09104; EC 3.1.3.27; BiGG PGPP160, PGPP160pp; also called phosphatidylglycerol phosphate phosphatase (n-C16:0)
H2O + Phosphatidylglycerophosphate dihexadec-9-enoyl <=> Phosphate + H+ + Phosphatidylglycerol dihexadec-9-enoyl
  phosphatidylglycerol phosphate phosphatase (periplasm, n-C16:1), rxn09105; EC 3.1.3.27; BiGG PGPP161, PGPP161pp; also called phosphatidylglycerol phosphate phosphatase (n-C16:1)
H2O + Phosphatidylglycerophosphate dioctadecanoyl <=> Phosphate + H+ + Phosphatidylglycerol dioctadecanoyl
  phosphatidylglycerol phosphate phosphatase (periplasm, n-C18:0), rxn09106; EC 3.1.3.27; BiGG PGPP180, PGPP180pp; also called phosphatidylglycerol phosphate phosphatase (n-C18:0)
H2O + Phosphatidylglycerophosphate dioctadec-11-enoyl <=> Phosphate + H+ + Phosphatidylglycerol dioctadec-11-enoyl
  phosphatidylglycerol phosphate phosphatase (periplasm, n-C18:1), rxn09107; EC 3.1.3.27; BiGG PGPP181, PGPP181pp; also called phosphatidylglycerol phosphate phosphatase (n-C18:1)
H2O + Phosphatidylglycerophosphate <=> Phosphate + Phospatidylglycerol (Ecoli)
  Phosphatidylglycerol phosphate phosphatase (Ecoli), rxn10107; EC 3.1.3.27; BiGG PGPP_EC
H2O + Diisoheptadecanoylphosphatidylglycerophosphate <=> Phosphate + H+ + Diisoheptadecanoylphosphatidylglycerol
  isoheptadecanoyl-Phosphatidylglycerophosphate phosphohydrolase, rxn10265; EC 3.1.3.27
H2O + Dianteisoheptadecanoylphosphatidylglycerophosphate <=> Phosphate + H+ + Dianteisoheptadecanoylphosphatidylglycerol
  anteisoheptadecanoyl-Phosphatidylglycerophosphate phosphohydrolase, rxn10266; EC 3.1.3.27
H2O + Diisotetradecanoylphosphatidylglycerophosphate <=> Phosphate + H+ + Diisotetradecanoylphosphatidylglycerol
  isotetradecanoyl-Phosphatidylglycerophosphate phosphohydrolase, rxn10267; EC 3.1.3.27
H2O + Diisopentadecanoylphosphatidylglycerophosphate <=> Phosphate + H+ + Diisopentadecanoylphosphatidylglycerol
  isopentadecanoyl-Phosphatidylglycerophosphate phosphohydrolase, rxn10268; EC 3.1.3.27
H2O + Dianteisopentadecanoylphosphatidylglycerophosphate <=> Phosphate + H+ + Dianteisopentadecanoylphosphatidylglycerol
  anteisopentadecanoyl-Phosphatidylglycerophosphate phosphohydrolase, rxn10269; EC 3.1.3.27
H2O + Diisohexadecanoylphosphatidylglycerophosphate <=> Phosphate + H+ + Diisohexadecanoylphosphatidylglycerol
  isohexadecanoyl-Phosphatidylglycerophosphate phosphohydrolase, rxn10270; EC 3.1.3.27
H2O + PhosphatidylglycerolphosphateHpspecific <=> Phosphate + PhosphatidylglycerolHpspecific
  PGPP_HP, rxn10989; EC 3.1.3.27; also called PhosphatidylglycerolphosphatephosphataseHpspecific; not balanced as written (CPDFORMERROR)
H2O + L-1-PHOSPHATIDYL-GLYCEROL-P <=> Phosphate + L-1-PHOSPHATIDYL-GLYCEROL
  phosphatidylglycerol phosphatase, rxn20526; EC 3.1.3.27; MetaCyc PGPPHOSPHA-RXN; also called PGP phosphatase; phosphatidylglycerol phosphate phosphatase; phosphatidylglycerophosphatase; phosphatidylglycerophosphate phosphohydrolase
H2O + phosphatidylglycerophosphate (1-18:1(9Z), 2-16:1) => Phosphate + 1-18:1-2-16:0-phosphatidylglycerol
  RXN-13313.c, rxn20527; EC 3.1.3.27; dG'0 -2.9 +/- 0.3 kcal/mol (eQuilibrator); MetaCyc PGPPHOSPHA-RXN, RXN-13313; also called PGP phosphatase; phosphatidylglycerol phosphatase; phosphatidylglycerol phosphate phosphatase; phosphatidylglycerophosphatase
H2O + L-1-PHOSPHATIDYL-GLYCEROL-P <=> Phosphate + L-1-PHOSPHATIDYL-GLYCEROL
  phosphatidylglycerol phosphatase, rxn20528; EC 3.1.3.27; MetaCyc PGPPHOSPHA-RXN; also called PGP phosphatase; phosphatidylglycerol phosphate phosphatase; phosphatidylglycerophosphatase; phosphatidylglycerophosphate phosphohydrolase; obsolete duplicate of rxn20526, rxn20529, rxn20530
H2O + L-1-PHOSPHATIDYL-GLYCEROL-P <=> Phosphate + L-1-PHOSPHATIDYL-GLYCEROL
  phosphatidylglycerol phosphatase, rxn20529; EC 3.1.3.27; MetaCyc PGPPHOSPHA-RXN; also called PGP phosphatase; phosphatidylglycerol phosphate phosphatase; phosphatidylglycerophosphatase; phosphatidylglycerophosphate phosphohydrolase; obsolete duplicate of rxn20526, rxn20528, rxn20530
H2O + L-1-PHOSPHATIDYL-GLYCEROL-P <=> Phosphate + L-1-PHOSPHATIDYL-GLYCEROL
  phosphatidylglycerol phosphatase, rxn20530; EC 3.1.3.27; MetaCyc PGPPHOSPHA-RXN; also called PGP phosphatase; phosphatidylglycerol phosphate phosphatase; phosphatidylglycerophosphatase; phosphatidylglycerophosphate phosphohydrolase; obsolete duplicate of rxn20526, rxn20528, rxn20529